Intraflagellar transport proteins binding to dynein
Homo sapiens pathway, WikiPathways WP4532
Classified as: transport pathway; neuron; ciliary neurotrophic factor signaling pathway

Intraflagellar transport proteins (IFT) binding to dynein 1 and dynein 2

Steps of the pathway (the order is not curated; it follows the arrows of the diagram):
1. DYNLL2:DYNLT1:DYNC1LI1:DYNC1H1:DYNLRB1:DYNLL1:DYNC1I2:DYNC1I1:DYNLRB2:DYNLT3:DYNC1LI2 complex binds (WDR35, IFT122, IFT140, WDR19, IFT22, HSPB11 (IFT25), IFT27, IFT43, IFT46, IFT80, IFT81)
2. TCTEX1D2 (DYNLT2B):WDR34 (DYNC2I2):DYNC2H1:DYNC2LI1:WDR60 (DYNC2I1):DYNLL2:DYNLT1:DYNLRB1:DYNLL1:DYNLRB2:DYNLT3 complex binds (WDR35, IFT122, IFT140, WDR19, IFT22, HSPB11 (IFT25), IFT27, IFT43, IFT46, IFT80, IFT81)

Gene products (27): WDR35, IFT122, IFT140, WDR19, IFT22, IFT25, IFT27, IFT43, IFT46, IFT80, IFT81, DYNLL2, DYNLT2B, DYNLT1, DYNC1LI1, DYNC2I2, DYNC1H1, DYNLRB1, DYNC2H1, DYNC2LI1, DYNLL1, DYNC1I2, DYNC1I1, DYNLRB2, DYNC2I1, DYNLT3, DYNC1LI2

Diagram labels: IFT-A; IFT-B2; IFT-B1; Intraflagellar transport proteins; Dynein 1; Dynein 2; Heavy chain; Intermediate chain(s); Light intermediate chain(s); Light chains
References:
- Roberts AJ (2018) Emerging mechanisms of dynein transport in thecytoplasm versus the cilium. Biochem Soc Trans. PMID 30065109